Curated chemical-gene interactions, Comparative Toxicogenomics Database (part 6 of 7)
Organism: Homo sapiens

- [2-(4-morpholinyl)-8-phenyl-4H-1-benzopyran-4-one co-treated with the compound] affects the reaction [diethyl maleate affects the localization of NUP88 protein] (PMID 20041180)
- the compound inhibits the reaction [Aluminum Chloride results in decreased expression of OCLN protein] (PMID 31971835)
- the compound inhibits the reaction [Arsenic Trioxide results in decreased expression of OCLN protein] (PMID 32683294)
- the compound inhibits the reaction [lead acetate results in decreased expression of OCLN protein] (PMID 24200059)
- the compound inhibits the reaction [acetochlor results in increased cleavage of PARP1 protein] (PMID 25291404)
- the compound inhibits the reaction [benzo(a)pyrene 7,8-dihydrodiol results in increased cleavage of PARP1 protein] (PMID 15572374)
- the compound inhibits the reaction [BPDE-II results in increased cleavage of PARP1 protein] (PMID 15572374)
- the compound inhibits the reaction [Fenretinide results in increased cleavage of PARP1 protein] (PMID 16407847)
- the compound inhibits the reaction [licochalcone B results in increased cleavage of PARP1 protein] (PMID 35948134)
- the compound inhibits the reaction [[LM-1685 co-treated with carboxyamido-triazole] results in increased cleavage of PARP1 protein] (PMID 15867384)
- the compound inhibits the reaction [Quercetin results in increased cleavage of PARP1 protein] (PMID 14688022, 21165570)
- the compound promotes the reaction [scutebarbatine A results in increased cleavage of PARP1 protein] (PMID 37072049)
- [sodium arsenite co-treated with the compound] results in increased cleavage of PARP1 protein (PMID 15028728)
- the compound inhibits the reaction [[Cadmium Chloride results in increased abundance of Cadmium] which results in increased expression of PCNA protein] (PMID 33818655)
- the compound inhibits the reaction [Hexachlorobenzene results in increased expression of PCNA protein] (PMID 26219504)
- the compound inhibits the reaction [DDT results in increased expression of PDK1 mRNA] (PMID 31724279)
- the compound inhibits the reaction [beta-hexachlorocyclohexane results in increased expression of PGR mRNA] (PMID 20206645)
- the compound inhibits the reaction [Estradiol results in increased expression of PGR mRNA] (PMID 20206645)
- the compound inhibits the reaction [o,p'-DDT results in increased expression of PGR mRNA] (PMID 20206645)
- the compound inhibits the reaction [DDT results in increased expression of and affects the localization of PKM protein alternative form] (PMID 31724279)
- the compound inhibits the reaction [DDT results in increased expression of PKM mRNA alternative form] (PMID 31724279)
- the compound inhibits the reaction [Estradiol results in increased phosphorylation of and affects the localization of PKM protein] (PMID 32078667)
- the compound inhibits the reaction [lead nitrate results in increased expression of PLA2G4A mRNA] (PMID 20850495)
- the compound inhibits the reaction [[lead nitrate results in increased expression of PLA2G4A mRNA] which results in increased secretion of Dinoprostone] (PMID 20850495)
- the compound promotes the reaction [lipopolysaccharide, Escherichia coli O111 B4 results in increased expression of PLA2G7 mRNA] (PMID 21432021)
- the compound inhibits the reaction [Cadmium results in increased expression of PLAUR mRNA] (PMID 25069788)
- the compound inhibits the reaction [Nicotine results in increased expression of PLAUR mRNA] (PMID 22261521)
- the compound inhibits the reaction [Cisplatin results in increased expression of PMAIP1 protein] (PMID 20802529)
- the compound inhibits the reaction [Oxygen deficiency results in increased expression of POSTN protein] (PMID 23728938)
- the compound inhibits the reaction [Acetaldehyde inhibits the reaction [Rosiglitazone results in increased activity of PPARG protein]] (PMID 17030193)
- the compound inhibits the reaction [Acetaldehyde results in increased phosphorylation of and results in decreased activity of PPARG protein] (PMID 17030193)
- the compound inhibits the reaction [Resveratrol results in increased expression of PRF1 protein] (PMID 20082299)
- the compound inhibits the reaction [Oxygen deficiency results in increased expression of PRNP mRNA] (PMID 17387271)
- PTEN protein inhibits the reaction [the compound inhibits the reaction [Oxygen deficiency results in increased expression of SLC2A1 protein]] (PMID 19808899)
- PTEN protein promotes the reaction [the compound inhibits the reaction [cobaltous chloride results in increased expression of SLC2A1 protein]] (PMID 19808899)
- the compound inhibits the reaction [Aflatoxin B1 results in increased expression of PTGS2 protein] (PMID 27818125)
- the compound inhibits the reaction [bisphenol A results in increased expression of PTGS2 mRNA] (PMID 28709031)
- the compound inhibits the reaction [bisphenol A results in increased expression of PTGS2 protein] (PMID 28709031)
- the compound inhibits the reaction [Ceramides results in increased expression of PTGS2 protein] (PMID 23495037)
- the compound inhibits the reaction [Deferoxamine results in increased expression of PTGS2 protein] (PMID 16527254)
- the compound inhibits the reaction [Diethylhexyl Phthalate results in increased expression of PTGS2 mRNA] (PMID 31313480)
- the compound inhibits the reaction [Diethylhexyl Phthalate results in increased expression of PTGS2 protein] (PMID 31313480)
- the compound inhibits the reaction [Homocysteine results in increased expression of PTGS2 mRNA] (PMID 25888188)
- the compound inhibits the reaction [lead nitrate results in increased expression of PTGS2 mRNA] (PMID 20850495)
- the compound inhibits the reaction [[lead nitrate results in increased expression of PTGS2 mRNA] which results in increased secretion of Dinoprostone] (PMID 20850495)
- the compound inhibits the reaction [methanandamide results in increased expression of PTGS2 mRNA] (PMID 11527419, 16330497)
- the compound inhibits the reaction [[methanandamide results in increased expression of PTGS2 mRNA] which results in increased chemical synthesis of Dinoprostone] (PMID 11527419)
- the compound inhibits the reaction [monomethylarsonous acid results in increased expression of PTGS2 protein] (PMID 17093206)
- the compound inhibits the reaction [Particulate Matter results in increased expression of PTGS2 protein] (PMID 28495310)
- the compound inhibits the reaction [Resveratrol affects the localization of PTGS2 protein] (PMID 16928824)
- the compound inhibits the reaction [Resveratrol promotes the reaction [PTGS2 protein binds to TP53 protein modified form]] (PMID 16928824)
- the compound inhibits the reaction [Resveratrol results in increased expression of PTGS2 protein] (PMID 23495037)
- the compound inhibits the reaction [sodium arsenite results in increased expression of PTGS2 mRNA] (PMID 23376440)
- the compound inhibits the reaction [sodium arsenite results in increased expression of PTGS2 protein] (PMID 15056798)
- the compound inhibits the reaction [Tetradecanoylphorbol Acetate results in increased expression of PTGS2 protein] (PMID 17767925, 19804834)
- the compound inhibits the reaction [Tretinoin results in increased expression of PTGS2 protein] (PMID 16894348)
- the compound inhibits the reaction [VEGFA protein results in increased expression of PTGS2 mRNA] (PMID 18596194)
- the compound inhibits the reaction [VEGFA protein results in increased expression of PTGS2 protein] (PMID 18596194)
- the compound inhibits the reaction [PTH protein results in decreased uptake of Phosphates] (PMID 27432882)
- the compound inhibits the reaction [ochratoxin A results in decreased expression of RAD51] (PMID 24525463)
- the compound inhibits the reaction [Calcitriol results in increased expression of RB1 mRNA] (PMID 14729647)
- the compound inhibits the reaction [Calcitriol results in increased expression of RB1 protein] (PMID 14729647)
- the compound inhibits the reaction [Paclitaxel results in increased phosphorylation of RB1 protein] (PMID 15138593)
- the compound inhibits the reaction [Tamoxifen results in decreased phosphorylation of RB1 protein] (PMID 14645110)
- the compound inhibits the reaction [TNF protein results in increased phosphorylation of RB1 protein] (PMID 17273796)
- the compound inhibits the reaction [Acids results in increased activity of RELA protein] (PMID 19074641)
- the compound inhibits the reaction [bisphenol A results in increased phosphorylation of RELA protein] (PMID 34439521)
- the compound inhibits the reaction [Ethanol affects the localization of and results in increased activity of RELA protein] (PMID 18295389)
- the compound inhibits the reaction [Homocysteine results in increased activity of RELA protein] (PMID 25888188)
- the compound inhibits the reaction [Pt(O,O'-acac)(gamma-acac)(DMS) affects the localization of RELA protein] (PMID 21420390)
- the compound inhibits the reaction [Sodium Fluoride affects the localization of RELA protein] (PMID 25540590)
- the compound inhibits the reaction [Quercetin results in increased phosphorylation of RPS6KA5 protein] (PMID 18377872)
- the compound inhibits the reaction [Azathioprine results in increased phosphorylation of RPS6KB1 protein] (PMID 23958494)
- the compound inhibits the reaction [Phytic Acid inhibits the reaction [Glucose results in decreased expression of RUNX2 mRNA]] (PMID 38000455)
- the compound inhibits the reaction [Phytic Acid inhibits the reaction [Glucose results in decreased expression of RUNX2 protein]] (PMID 38000455)
- the compound inhibits the reaction [Resveratrol results in increased expression of RUNX2 mRNA] (PMID 17689939)
- the compound inhibits the reaction [TNF protein results in increased expression of and results in increased secretion of SERPINE1 protein] (PMID 16458614)
- the compound inhibits the reaction [TNF protein results in increased expression of SERPINE1 mRNA] (PMID 16458614)
- the compound inhibits the reaction [TNF protein results in increased secretion of SERPINE1 protein] (PMID 14534369)
- the compound promotes the reaction [Emodin inhibits the reaction [TNF protein results in increased secretion of SERPINE1 protein]] (PMID 14534369)
- Emodin promotes the reaction [the compound inhibits the reaction [TNF protein results in increased secretion of SERPINE1 protein]] (PMID 14534369)
- the compound inhibits the reaction [lipopolysaccharide, E. coli O26-B6 results in increased expression of SFTPA1 mRNA] (PMID 21474333)
- the compound inhibits the reaction [cobaltous chloride results in increased expression of SLC2A1 protein] (PMID 19808899)
- the compound inhibits the reaction [DDT results in increased expression of SLC2A1 mRNA] (PMID 31724279)
- the compound inhibits the reaction [Oxygen deficiency results in increased expression of SLC2A1 protein] (PMID 19808899)
- the compound inhibits the reaction [TGFB1 protein results in increased phosphorylation of SMAD3 protein] (PMID 39197814)
- the compound inhibits the reaction [Tetradecanoylphorbol Acetate results in increased expression of SNAI1 protein] (PMID 25656647)
- the compound inhibits the reaction [Cadmium Chloride results in increased expression of SOST mRNA] (PMID 22019892)
- the compound inhibits the reaction [Resveratrol results in increased expression of SP7 mRNA] (PMID 17689939)
- the compound inhibits the reaction [butylbenzyl phthalate results in increased phosphorylation of SPHK1 protein] (PMID 27129165)
- the compound inhibits the reaction [Cadmium Chloride results in decreased expression of SPP1 mRNA] (PMID 22019892)
- the compound inhibits the reaction [Phytic Acid inhibits the reaction [Glucose results in decreased expression of SPP1 mRNA]] (PMID 38000455)
- the compound inhibits the reaction [Phytic Acid inhibits the reaction [Glucose results in decreased expression of SPP1 protein]] (PMID 38000455)
- the compound promotes the reaction [Endosulfan results in increased expression of and results in increased phosphorylation of SRC protein] (PMID 32044604)
- the compound inhibits the reaction [Quercetin results in increased metabolism of and affects the localization of SREBF2 protein] (PMID 22388943)
- the compound inhibits the reaction [Dasatinib results in increased phosphorylation of STAT1 protein] (PMID 23825585)
- the compound inhibits the reaction [4-(3,5-dimethoxystyryl)phenyl acetate affects the phosphorylation of STAT3 protein] (PMID 26138072)
- the compound inhibits the reaction [Cadmium Chloride results in increased phosphorylation of and results in increased activity of STAT3 protein] (PMID 19429262)
- the compound inhibits the reaction [Dihydrotestosterone results in increased expression of STK39 mRNA] (PMID 17131305)
- the compound inhibits the reaction [Estradiol results in increased expression of STK39 mRNA] (PMID 17131305)
- the compound inhibits the reaction [Tretinoin results in increased activity of STS protein] (PMID 16178010)
- the compound affects the reaction [deoxynivalenol affects the expression of TFF1 mRNA] (PMID 30854615)
- the compound inhibits the reaction [beta-hexachlorocyclohexane results in increased expression of TFF1 mRNA] (PMID 20206645)
- the compound inhibits the reaction [bisphenol A results in increased expression of TFF1 mRNA] (PMID 20875696)
- the compound inhibits the reaction [Estradiol results in increased expression of TFF1 mRNA] (PMID 20206645)
- the compound inhibits the reaction [o,p'-DDT results in increased expression of TFF1 mRNA] (PMID 20206645)
- the compound affects the reaction [deoxynivalenol affects the expression of TFF2 mRNA] (PMID 30854615)
- the compound affects the reaction [deoxynivalenol affects the expression of TFF3 mRNA] (PMID 30854615)
- the compound inhibits the reaction [Asbestos, Serpentine results in increased secretion of TGFB1 protein] (PMID 25358858)
- the compound inhibits the reaction [bisphenol S results in increased expression of TGFB1 mRNA] (PMID 30292839)
- the compound inhibits the reaction [sodium arsenite results in increased expression of TGFB1 mRNA] (PMID 35142421)
- the compound inhibits the reaction [sodium arsenite results in increased expression of TGFB1 protein] (PMID 35142421)
- the compound inhibits the reaction [Ethanol results in increased activity of TGM2 protein] (PMID 18295389)
- the compound inhibits the reaction [tamibarotene results in increased expression of THBD mRNA] (PMID 15020266)
- the compound inhibits the reaction [Dronabinol results in increased expression of TIMP1 protein] (PMID 18159069)
- the compound inhibits the reaction [methanandamide results in increased expression of TIMP1 protein] (PMID 18159069)
- the compound inhibits the reaction [lead acetate results in decreased expression of TJP1 protein] (PMID 24200059)
- the compound inhibits the reaction [Luteolin inhibits the reaction [decabromobiphenyl ether results in decreased expression of TJP1 protein]] (PMID 33675858)
- TLN1 protein promotes the reaction [the compound results in increased susceptibility to Cisplatin] (PMID 21720550)
- the compound inhibits the reaction [lipopolysaccharide, E. coli O26-B6 results in increased expression of TLR2 mRNA] (PMID 21474333)
- the compound inhibits the reaction [[Buthionine Sulfoximine results in decreased abundance of Glutathione] which results in decreased susceptibility to TNF protein] (PMID 21971136)
- the compound inhibits the reaction [Capsaicin results in increased secretion of TNF protein] (PMID 21474332)
- the compound inhibits the reaction [lead acetate results in increased expression of TNF mRNA] (PMID 15302094)
- the compound inhibits the reaction [Lead results in increased expression of and results in increased stability of TNF mRNA] (PMID 21377791)
- the compound inhibits the reaction [lipopolysaccharide, Escherichia coli O111 B4 results in increased expression of TNF mRNA] (PMID 15302094)
- the compound inhibits the reaction [nonylphenol results in increased expression of and results in increased secretion of TNF protein] (PMID 24039973)
- the compound inhibits the reaction [Poly I-C results in increased secretion of TNF protein] (PMID 20932985)
- the compound inhibits the reaction [Shiga Toxin results in increased expression of TNF protein] (PMID 11675405)
- the compound inhibits the reaction [Tetrachlorodibenzodioxin results in increased expression of TNF mRNA] (PMID 17934341)
- the compound inhibits the reaction [Tetrachlorodibenzodioxin results in increased secretion of TNF protein] (PMID 17934341)
- the compound promotes the reaction [SB 203580 inhibits the reaction [Lead results in increased expression of and results in increased stability of TNF mRNA]] (PMID 21377791)
- SB 203580 promotes the reaction [the compound inhibits the reaction [Lead results in increased expression of and results in increased stability of TNF mRNA]] (PMID 21377791)
- the compound inhibits the reaction [ilimaquinone results in increased expression of TNFRSF10A mRNA] (PMID 24930757)
- the compound inhibits the reaction [ilimaquinone results in increased expression of TNFRSF10A protein] (PMID 24930757)
- the compound inhibits the reaction [3,3',4,5'-tetrahydroxystilbene results in increased expression of TNFRSF10B protein] (PMID 21167276)
- the compound inhibits the reaction [ilimaquinone results in increased expression of TNFRSF10B mRNA] (PMID 24930757)
- the compound inhibits the reaction [ilimaquinone results in increased expression of TNFRSF10B protein] (PMID 24930757)
- the compound inhibits the reaction [licochalcone B results in increased expression of TNFRSF10B protein] (PMID 35948134)
- the compound inhibits the reaction [bisphenol A results in increased phosphorylation of TP53 protein] (PMID 29383186)
- the compound inhibits the reaction [diepoxybutane results in increased phosphorylation of TP53 protein] (PMID 29405768)
- the compound inhibits the reaction [Phytic Acid inhibits the reaction [Glucose results in increased expression of TP53 mRNA]] (PMID 38000455)
- the compound inhibits the reaction [Phytic Acid inhibits the reaction [Glucose results in increased expression of TP53 protein]] (PMID 38000455)
- the compound inhibits the reaction [Resveratrol affects the localization of TP53 protein] (PMID 18446786)
- the compound inhibits the reaction [Resveratrol results in increased expression of TP53 mRNA] (PMID 11889192)
- the compound inhibits the reaction [Resveratrol results in increased phosphorylation of and results in increased activity of TP53 protein] (PMID 12131363, 18446786)
- the compound inhibits the reaction [Resveratrol results in increased phosphorylation of TP53 protein] (PMID 11889192, 16814113, 16928824)
- TP53 protein promotes the reaction [the compound results in increased abundance of Reactive Oxygen Species] (PMID 15880691)
- TP53 protein results in increased susceptibility to the compound (PMID 15880691)
- [Arsenic Trioxide co-treated with the compound] promotes the reaction [TP73 protein binds to TP53AIP1 promoter] (PMID 15031205)
- [Arsenic Trioxide co-treated with the compound] results in increased expression of TP53AIP1 mRNA (PMID 15031205)
- the compound results in increased phosphorylation of and results in increased activity of TP73 protein (PMID 15031205)
- [Arsenic Trioxide co-treated with the compound] results in increased activity of TP73 protein (PMID 15031205)
- the compound inhibits the reaction [Cannabidiol results in increased activity of TYR protein] (PMID 28601556)
- the compound inhibits the reaction [Cannabidiol results in increased expression of TYR mRNA] (PMID 28601556)
- the compound inhibits the reaction [Cannabidiol results in increased expression of TYRP1 mRNA] (PMID 28601556)
- the compound inhibits the reaction [chrysin results in increased expression of UGT1A1 mRNA] (PMID 17256720)
- the compound inhibits the reaction [erucin results in increased expression of UGT1A1 mRNA] (PMID 15896333)
- the compound inhibits the reaction [sulforaphane results in increased expression of UGT1A1 mRNA] (PMID 15090468)
- the compound promotes the reaction [Apigenin results in increased expression of UGT1A1 mRNA] (PMID 15090468)
- the compound inhibits the reaction [melamine results in increased expression of VCAM1 mRNA] (PMID 22915474)
- the compound inhibits the reaction [Estradiol results in increased expression of VDR mRNA] (PMID 15930183)
- the compound inhibits the reaction [Estradiol results in increased expression of VDR protein] (PMID 15930183)
- the compound inhibits the reaction [isopentenyl pyrophosphate results in increased expression of VDR protein] (PMID 15879110)
- the compound inhibits the reaction [4-tert-octylphenol results in increased secretion of VEGFA protein] (PMID 18252963)
- the compound inhibits the reaction [butylbenzyl phthalate results in increased secretion of VEGFA protein] (PMID 18252963)
- the compound inhibits the reaction [Dieldrin results in increased secretion of VEGFA protein] (PMID 18252963)
- the compound inhibits the reaction [Estradiol results in increased secretion of VEGFA protein] (PMID 18252963)
- the compound inhibits the reaction [Genistein results in increased secretion of VEGFA protein] (PMID 18252963)
- the compound inhibits the reaction [[nickel chloride results in increased abundance of Nickel] which results in increased secretion of VEGFA protein] (PMID 30724446)
- the compound inhibits the reaction [Amiodarone results in increased expression of VIM mRNA] (PMID 31071512)
- the compound inhibits the reaction [Amiodarone results in increased expression of VIM protein] (PMID 31071512)
- the compound inhibits the reaction [Tetrachlorodibenzodioxin results in increased expression of VIM protein] (PMID 26971374)
- the compound inhibits the reaction [Tetradecanoylphorbol Acetate results in increased expression of VIM protein] (PMID 25656647)
- the compound inhibits the reaction [Dehydroepiandrosterone results in increased expression of VMP1 mRNA] (PMID 25969534)

Effects on cell and tissue processes:
- the compound results in increased actin filament polymerization, in Liver, Stem Cells, Cell Line, Tumor (PMID 28395993)
- the compound inhibits the reaction [Phytic Acid inhibits the reaction [Glucose results in decreased alkaline phosphatase activity]], in Bone Marrow, Stem Cells, Cells, Cultured (PMID 38000455)
- [the compound co-treated with nickel acetate] results in increased apoptotic DNA fragmentation, in Lung, Cell Line (PMID 25053108)
- the compound inhibits the reaction [Etoposide results in increased apoptotic DNA fragmentation], in Keratinocytes, Cell Line, Transformed (PMID 16014620)
- the compound promotes the reaction [withaferin A results in increased apoptotic DNA fragmentation], in MCF-7 Cells (PMID 24019090)
- the compound inhibits the reaction [bryostatin 1 promotes the reaction [Arsenic Trioxide results in increased apoptotic process]], in U937 Cells (PMID 14610070)
- the compound inhibits the reaction [diepoxybutane results in increased apoptotic process], in Lymphocytes, Cell Line (PMID 29405768)
- the compound inhibits the reaction [[epigallocatechin gallate co-treated with Celecoxib] results in increased apoptotic process], in Lung, Cell Line, Tumor (PMID 16463383)
- the compound inhibits the reaction [Etoposide results in increased apoptotic process], in Keratinocytes, Cell Line, Transformed (PMID 16014620)
- the compound inhibits the reaction [euscaphic acid inhibits the reaction [Oxygen deficiency results in increased apoptotic process]], in Human Umbilical Vein Endothelial Cells, Cell Line, Transformed (PMID 32298737)
- the compound inhibits the reaction [Fluorouracil results in increased apoptotic process], in Caco-2 Cells (PMID 24095863)
- the compound inhibits the reaction [Fluorouracil results in increased apoptotic process], in Colon, Cell Line (PMID 24095863)
- the compound inhibits the reaction [Gemcitabine results in increased apoptotic process], in Lung, Cell Line, Tumor (PMID 15476743)
- the compound inhibits the reaction [IFNG protein results in increased apoptotic process], in Prostate, Cell Line, Tumor (PMID 16427044)
- the compound inhibits the reaction [Luteolin results in increased apoptotic process], in Lung, Cell Line, Tumor (PMID 27474067)
- the compound inhibits the reaction [Nicotine inhibits the reaction [Camptothecin results in increased apoptotic process]], in Caco-2 Cells (PMID 24095863)
- the compound inhibits the reaction [Nicotine inhibits the reaction [Camptothecin results in increased apoptotic process]], in Colon, Cell Line (PMID 24095863)
- the compound inhibits the reaction [Nicotine inhibits the reaction [Cisplatin results in increased apoptotic process]], in Lung, Cell Line, Tumor (PMID 19903766)
- the compound inhibits the reaction [Nicotine inhibits the reaction [Fluorouracil results in increased apoptotic process]], in Caco-2 Cells (PMID 24095863)
- the compound inhibits the reaction [Nicotine inhibits the reaction [Fluorouracil results in increased apoptotic process]], in Colon, Cell Line (PMID 24095863)
- the compound inhibits the reaction [Nicotine results in decreased apoptotic process], in Colon, Cell Line (PMID 24095863)
- the compound inhibits the reaction [Nicotine results in decreased apoptotic process], in Caco-2 Cells (PMID 24095863)
- the compound inhibits the reaction [Oxygen deficiency results in increased apoptotic process], in Human Umbilical Vein Endothelial Cells, Cell Line, Transformed (PMID 32298737)
- the compound inhibits the reaction [PQQ Cofactor inhibits the reaction [Rotenone results in increased apoptotic process]], in Neurons, Cell Line, Tumor (PMID 24755484)
- the compound inhibits the reaction [Tetrachlorodibenzodioxin results in decreased apoptotic process], in Mammary Glands, Human, Cell Line, Tumor (PMID 16213648)
- the compound inhibits the reaction [Tetradecanoylphorbol Acetate promotes the reaction [Arsenic Trioxide results in increased apoptotic process]], in U937 Cells (PMID 14610070)
- the compound inhibits the reaction [Tetradecanoylphorbol Acetate promotes the reaction [Cadmium Chloride results in increased apoptotic process]], in U937 Cells (PMID 14610070)
- the compound promotes the reaction [Arsenic Trioxide results in increased apoptotic process], in K562 Cells (PMID 15031205)
- the compound promotes the reaction [Arsenic Trioxide results in increased apoptotic process], in Granulocyte Precursor Cells, Cell Line, Tumor (PMID 15031205)
- the compound promotes the reaction [Docetaxel results in increased apoptotic process], in Prostate, Cell Line, Tumor (PMID 14506750)
- the compound promotes the reaction [Gemcitabine results in increased apoptotic process], in Breast, Cell Line, Tumor (PMID 11278435)
- the compound promotes the reaction [MAPK9 mutant form inhibits the reaction [Arsenic Trioxide results in increased apoptotic process]], in Epithelium, Cell Line, Tumor (PMID 20799280)
- the compound promotes the reaction [Tetradecanoylphorbol Acetate inhibits the reaction [Doxorubicin results in increased apoptotic process]], in U937 Cells (PMID 14610070)
- the compound promotes the reaction [TNF protein results in increased apoptotic process], in U937 Cells (PMID 11299730)
- the compound promotes the reaction [tormentic acid inhibits the reaction [Oxygen deficiency results in increased apoptotic process]], in Human Umbilical Vein Endothelial Cells, Cell Line, Transformed (PMID 32298737)
- the compound results in increased apoptotic process, in Nasopharynx, Cell Line, Tumor (PMID 39334374)
- 2-(4-nitrophenyl)-4-(4-fluorophenyl)-5-(4-pyridinyl)-1H-imidazole promotes the reaction [the compound promotes the reaction [TNF protein results in increased apoptotic process]], in U937 Cells (PMID 11299730)
- [U 0126 co-treated with the compound] inhibits the reaction [Quercetin results in increased apoptotic process], in Lung, Cell Line, Tumor (PMID 14688022)
- the compound inhibits the reaction [Asbestos, Crocidolite results in decreased cell-cell adhesion], in Pulmonary Alveoli, Epithelial Cells, Cell Line, Tumor (PMID 22573546)
- the compound inhibits the reaction [Polyphenols results in decreased cell chemotaxis], in Tongue, Cell Line, Tumor (PMID 31995279)
- the compound inhibits the reaction [Tamoxifen results in decreased cell cycle], in Ovary, Cell Line, Tumor (PMID 14645110)
- the compound inhibits the reaction [gomesin results in increased cell death], in Cell Line, Tumor (PMID 20433817)

Compound: 2-(2-amino-3-methoxyphenyl)-4H-1-benzopyran-4-one (MeSH C093973)
